MNXR164795: reaction in the MetaNetX namespace

Reaction: (3R,4R)-3,4-dihydroxy-3,4-dihydrobenzoate (MNXM146326) + H2O (WATER) = shikimate (MNXM602)
Mass and charge balanced.
Compounds:
- (3R,4R)-3,4-dihydroxy-3,4-dihydrobenzoate (MNXM146326; chebi:75717), C7H7O4, charge -1, SMILES O=C([O-])C1=C[C@@H](O)[C@H](O)C=C1
- H2O (WATER; mnx:WATER), H2O, charge 0, SMILES [H]O[H]
- shikimate (MNXM602; chebi:36208), C7H9O5, charge -1, SMILES O=C([O-])C1=C[C@@H](O)[C@@H](O)[C@H](O)C1
EC numbers: 4.2.1.M27

The same reaction in each source database:
- MetaCyc RXN-20416: shikimate => (3R,4R)-3,4-dihydroxycyclohexa-1,5-diene-1-carboxylate + H2O
